# RyR3
Class: voltage-gated ion channel
Family: Ryanodine receptors (RyR)
Genes: human RYR3; mouse Ryr3; rat Ryr3

Ligands:
1. Endogenous: ATP (activator, non-selective; human; endogenous; mM range)
2. Endogenous: Ca2+ (activator, non-selective; human; endogenous; μM range)
3. Endogenous: Ca2+ (antagonist, non-selective; human)
4. Endogenous: Mg2+ (antagonist, non-selective; human; mM range)
5. Approved drug: caffeine (activator, non-selective; human; pharmacological; mM range)
6. Approved drug: dantrolene (antagonist, non-selective; human)
7. ryanodine (activator, non-selective; human; pharmacological; nM - μM range)
8. ruthenium red (channel blocker, non-selective; human)